A drug

## Properties
Component: Zanthoxylum fruit, Ginseng, Processed ginger, (Powdered candy | Koi)

## Efficacy
Analgesic, Antidiarrheal, Anti-emetic, Anti-inflammatory, Antiperistaltic, Laxative

The drug described above: Daikenchuto
KEGG drug D07003

## Classification
Therapeutic category of drugs in Japan > 5  Crude drugs and Chinese medicine formulations > 52  Traditional Chinese medicines > 520  Traditional Chinese medicines > 5200  Traditional Chinese medicines
Classification of Japanese OTC drugs > Kampo preparations > 78 Kampo formulas (210 formulas)
Risk category of Japanese OTC drugs > Second-class OTC drugs > TCM formulas > Daikenchuto
Traditional Chinese Medicine in Japan > Formulas > Formulas for stomach > Formulas for calming stomachache
Traditional Chinese Medicine in Japan > Formulas > Formulas for stomach > Formulas for abdominal distension treatment
Traditional Chinese Medicine in Japan > Formulas > Formulas for warming the interior > Formulas for warming the interior

## Comment
Therapeutic category: 5200
Product: D07003<JP>

## Cross-references
PubChem: 51091345
